RCTR1 (cpd48197) in ModelSEED biochemistry

formula C32H45N3O10S, charge -2, mass 663.782; SMILES CC/C=C\C[C@H](O)/C=C/C=C\C=C\C=C\[C@@H](SC[C@H](NC(=O)CC[C@H]([NH3+])C(=O)[O-])C(=O)NCC(=O)[O-])[C@@H](O)C/C=C\CCC(=O)[O-]; InChIKey ISXZTIZZJJNZGD-OWUNPOTOSA-L

Synonyms: (4Z,7S,8R,9E,11E,13Z,15E,17S,19Z)-8-glutathionyl-7,17-dihydroxy-docosahex-4,9,11,13,15,19-enoate; resolvin-conjugate in tissue regeneration 1

MetaCyc CPD-25493

Consumed in:
- Amino-Acids-20 + RCTR1 <=> 5-L-GLUTAMYL-L-AMINO-ACID + RCTR2 (rxn57476)
- RCTR1 <=> GSH + 7,8-epoxy-17S-hydroxy-docosahexaenoate (rxn57594)